Organism: Bacillus cereus (strain ATCC 10987 / NRS 248)

Member: Gamma-D-glutamyl-L-lysine dipeptidyl-peptidase, gene ykfC (BCE_2878), UniProt Q736M3, EC 3.4.14.13
  The enzyme releases L-Ala-gamma-D-Glu dipeptides from cell wall peptides via cleavage of an L-Ala-gamma-D-Glu-|-L-Lys bond.
  Evidence for the pathway: by similarity

Pathway: peptidoglycan degradation (cell wall degradation) in Bacillus cereus (strain ATCC 10987 / NRS 248).
